(Gal)2 (Glc)1 (GlcNAc)1 (Neu5Ac)1
KEGG glycan G05350

Properties
- Mass: 998.9
- Composition: (Gal)2 (Glc)1 (GlcNAc)1 (Neu5Ac)1

Cross-references
- CCSD
- GlyTouCan: G01799XU
- JCGGDB: JCGG-STR011601

References
- Viseux N et al. Structural analysis of permethylated oligosaccharides by electrospray tandem mass spectrometry. Anal Chem 69:3193-8 (1997) PMID:9271064
